ArsR regulon
Synechocystis sp. PCC 6803, RegPrecise 3

Biological process: Arsenic resistance
Effector: Arsenite
Regulator family: ArsR
Regulator locus tag: sll1957
Regulog: ArsR - Cyanobacteria
Regulator type: Transcription factor
Regulation mode: repressor
Size: 4 genes in 2 operons
Method: comparative genomics reconstruction; positions are relative to the first gene's start codon

Regulated operons:
Operon arsR
  Site: ATAAATTATTTTTAAT at -40 (score 4.8)
  arsR (sll1957): Arsenic stress response regulator, ArsR family
Operon arsB-arsH-arsC
  Sites: ATCAAGTTTTTTTGAT at -53 (score 6); ATCAAGTTTTTTTGAT at -24 (score 6)
  arsB (slr0944): Arsenite transporter
  arsH (slr0945): Arsenic resistance protein ArsH
  arsC (slr0946): Arsenate reductase (EC 1.20.4.1)
